Reaction: relaxed circular DNA + ADP + phosphate = negatively supercoiled circular DNA + ATP
Not balanced or not checked.
Compounds:
- relaxed circular DNA (MNXM1100221; sabiorkM:31164)
- ADP (MNXM40333; chebi:456216), C10H12N5O10P2, charge -3, SMILES NC1=NC=NC2=C1N=CN2[C@@H]1O[C@H](COP(=O)([O-])OP(=O)([O-])[O-])[C@@H](O)[C@H]1O
- phosphate (MNXM9; chebi:43474), HO4P, charge -2, SMILES [H]OP(=O)([O-])[O-]
- negatively supercoiled circular DNA (MNXM1100222; sabiorkM:31165)
- ATP (MNXM3; chebi:30616), C10H12N5O13P3, charge -4, SMILES NC1=NC=NC2=C1N=CN2[C@@H]1O[C@H](COP(=O)([O-])OP(=O)([O-])OP(=O)([O-])[O-])[C@@H](O)[C@H]1O

The same reaction in each source database:
- SABIO-RK: ATP + negatively supercoiled circular DNA = ADP + Phosphate + relaxed circular DNA

Names: DNA topoisomerase (ATP-hydrolyzing)
EC numbers: 5.6.2.2 (DNA topoisomerase (ATP-hydrolyzing))
Source identifiers: SABIO-RK 15120
MetaNetX MNXR172894
